Target: RELT
Organism: Homo sapiens
Identifier: Q969Z4
Protein name: Tumor necrosis factor receptor superfamily member 19L

Regulation collected from pathway and interaction resources:
1. STK39 (STE20/SPS1-related proline-alanine-rich protein kinase) acts on RELT [HINT, HPRD, PhosphoPoint; PMID 16530727, 33961781]
2. Signalling regulators without a cited paper, each activates RELT: OXSR1 [Wang]
3. FOXP3 (Forkhead box protein P3) regulates transcription of RELT [HTRIdb; PMID 20554955]
4. Binding partners, no direction known: RELL1 [HPMR, HPRD; PMID 16530727, 16389068]

Intercellular roles and location: cell surface, extracellular, intracellular, plasma membrane, plasma membrane transmembrane, receptor, transmembrane, transmembrane predicted